Galectin-1 induces invasion and the epithelial-mesenchymal transition in human gastric cancer cells via non-canonical activation of the hedgehog signaling pathway
Galectin-1 induces invasion and the epithelial-mesenchymal transition in human gastric cancer cells via non-canonical activation of the hedgehog signaling pathway. Yang Chong, et al. Oncotarget. 2016 Dec 13;7(50):83611-83626. PMC5347792, F9

Gal-1 (purple arrow) can modulate the non-canonical Hedgehog pathway by increasing the transcription of Gli-1 without the altering the expression of sonic hedgehog (SHH) or smoothened (SMO). Accumulated Gli-1 translocates to the nucleus, resulting in activation of EMT-related genes, leading to the EMT switch in cancer cells. A. Earlier studies suggested autocrine signaling by the SHH ligand was functionally important in the context of Ras activation (green arrow) in gastric cancer cells. SHH signaling in cancer cells was thought to occur via canonical hedgehog signaling, whereby SHH binds to Ptch and induces SMO signaling resulting in activation of Gli-1. Previous studies demonstrated Gli-1 can be upregulated by Ptch in the presence of SHH, which establishes a negative feedback loop (orange arrow). Silencing Gal-1 B. abrogated these effects, including the negative feedback loop and the ability of SHH to bind to PTCH resulting in activation of SMO.

Text mining of the figure suggests these Homo sapiens genes: SHH, SMO, GLI1
